Reaction: IDH1 + 2,6-Bis-((1H-imidazol-1-yl)methyl)-4-(2,4,4-trimethylpentan-2-yl)-phenol <-> Enzyme-inhibitor complex (SABIO-RK)